Regulated operon: yqiW
Species: Bacillus subtilis 168
Database: DBTBS 4.1

Genes
Genes Synonyms Direction Genome position Function COG ID
yqiW
- 2493064..2493501

yqiW-BAC  

Operon evidence: Northern blotting
Reference: BSORF

Promoters

No Data

Terminator

Terminator sequence Absolute position Position from stop codon Free energy [kcal/mol] Downstream of
AACAACCCGGATGCTCAAAGCAGCCCGGGTTTTTTTGTGCATAA
     >>>>>>>>>>   <<<<<<<<<<<
2493031..2493054
10..33
-15.4
yqiW
